Organism: Homo sapiens

Subunits:
Evolutionarily conserved signaling intermediate in Toll pathway, mitochondrial (ECSIT, UniProt Q9BQ95). Adapter protein of the Toll-like and IL-1 receptor signaling pathway that is involved in the activation of NF-kappa-B via MAP3K1. Promotes proteolytic activation of MAP3K1. Involved in the BMP signaling pathway. Required for normal embryonic development (By similarity).
Complex I intermediate-associated protein 30, mitochondrial (NDUFAF1, UniProt Q9Y375). Chaperone protein involved in the assembly of the mitochondrial NADH:ubiquinone oxidoreductase complex (complex I)
NADH dehydrogenase [ubiquinone] iron-sulfur protein 3, mitochondrial (NDUFS3, UniProt O75489), EC 1.6.5.3; 1.6.99.3. Core subunit of the mitochondrial membrane respiratory chain NADH dehydrogenase (Complex I) that is believed to belong to the minimal assembly required for catalysis. Complex I functions in the transfer of electrons from NADH to the respiratory chain. The immediate electron acceptor for the enzyme is believed to be ubiquinone (By similarity).

Enzyme or complex: Ecsit complex (ECSIT, NDUFS3, NDUFAF1)